Organism: Homo sapiens
Source: HGNC, locational category of intercellular communication
Parent category: extracellular

Members (48):
- IGKC, IGKJ1, IGKV1-12, IGKV1-13, IGKV1-16, IGKV1-17, IGKV1-27, IGKV1-33, IGKV1-37, IGKV1-39, IGKV1-5, IGKV1-6, IGKV1-8, IGKV1-9, IGKV1D-12, IGKV1D-13, IGKV1D-16, IGKV1D-17, IGKV1D-33, IGKV1D-37, IGKV1D-39, IGKV1D-42, IGKV1D-43, IGKV1D-8, IGKV2-24, IGKV2-28, IGKV2-29, IGKV2-30, IGKV2-40, IGKV2D-24, IGKV2D-26, IGKV2D-28, IGKV2D-29, IGKV2D-30, IGKV2D-40, IGKV3-11, IGKV3-15, IGKV3-20, IGKV3-7, IGKV3D-11, IGKV3D-15, IGKV3D-20, IGKV3D-7, IGKV4-1, IGKV5-2, IGKV6-21, IGKV6D-21, IGKV6D-41

Category: immunoglobulin kappa